Reaction catalysed:
- a medium-chain 3-oxoacyl-[ACP] + dihydroxyacetone phosphate = a (4-alkanoyl-5-oxo-2,5-dihydrofuran-3-yl)methyl phosphate + holo-[ACP] + H2O
Rhea reactions: a medium-chain 3-oxoacyl-[ACP] + dihydroxyacetone phosphate = a (4-alkanoyl-5-oxo-2,5-dihydrofuran-3-yl)methyl phosphate + holo-[ACP] + H2O (RHEA:84095)

Swiss-Prot proteins (4 in 4 organisms):
- Streptomyces coelicolor (strain ATCC BAA-471 / A3(2) / M145): scbA (Q7AKF0)
- Streptomyces griseus: afsA (P18394)
- Streptomyces griseus subsp. griseus (strain JCM 4626 / CBS 651.72 / NBRC 13350 / KCC S-0626 / ISP 5235): afsA (B1VN93)
- Streptomyces virginiae (Streptomyces cinnamonensis): barX (O24738)

This is EC 2.3.1.277, phosphorylated butenolide synthase.
Other names: 2-oxo-3-(phosphooxy)propyl 3-oxoalkanoate synthase
Class: Transferases (EC 2.-.-.-) > Acyltransferases (EC 2.3.-.-) > Transferring groups other than amino-acyl groups (EC 2.3.1.-)
Comments:
- The enzyme catalyzes the first committed step in the biosynthesis of gamma-butyrolactone, as well as 2-alkyl-4-hydroxymethylfuran-3-carboxylate (methylenomycin furan) autoregulators that control secondary metabolism and morphological development in Streptomyces bacteria.
